Organism: Brachybacterium faecium (strain ATCC 43885 / DSM 4810 / JCM 11609 / LMG 19847 / NBRC 14762 / NCIMB 9860 / 6-10)

Member: Pup--protein ligase, gene pafA (Bfae_16170), UniProt C7MCY7, EC 6.3.1.19
  ATP + [prokaryotic ubiquitin-like protein]-L-glutamate + [protein]-L-lysine = ADP + phosphate + N(6)-([prokaryotic ubiquitin-like protein]-gamma-L-glutamyl)-[protein]-L-lysine.
  Function: Catalyzes the covalent attachment of the prokaryotic ubiquitin-like protein modifier Pup to the proteasomal substrate proteins, thereby targeting them for proteasomal degradation. This tagging system is termed pupylation. The ligation reaction involves the side-chain carboxylate of the C-terminal glutamate of Pup and the side-chain amino group of a substrate lysine.
  Evidence for the pathway: by sequence model
Member: Prokaryotic ubiquitin-like protein Pup, gene pup (Bfae_16180), UniProt C7MCY8
  Function: Protein modifier that is covalently attached to lysine residues of substrate proteins, thereby targeting them for proteasomal degradation. The tagging system is termed pupylation.
  Evidence for the pathway: by sequence model

Pathway: proteasomal Pup-dependent pathway (protein degradation) in Brachybacterium faecium (strain ATCC 43885 / DSM 4810 / JCM 11609 / LMG 19847 / NBRC 14762 / NCIMB 9860 / 6-10).
